A compound

## Properties
* Formula: C37H56O2
* Exact mass: 532.4280
* Mol weight: 532.84

## Reactions
* 2-Hexaprenyl-6-hydroxyphenol + S-Adenosyl-L-methionine <=> this compound + S-Adenosyl-L-homocysteine (R04981, EC 2.1.1.-)
* 3-Hexaprenyl-4-hydroxy-5-methoxybenzoate <=> this compound + CO2 (R06866, EC 4.1.1.130)

## Classification
* Lipids > PR  Prenol lipids > PR02 Quinones and hydroquinones > PR0201 Ubiquinones

Name of this compound: 2-Hexaprenyl-6-methoxyphenol
KEGG compound C05802

## Comment
* 2-Polyprenyl-6-methoxyphenol

## Cross-references
* PubChem: 8097
* ChEBI: 1109
* LIPIDMAPS: LMPR02010042
* NIKKAJI: J2.759.730K
